ZFR: innate immunity interactions
Curated in InnateDB. Organism: Homo sapiens.

- BMI1 physically associates with ZFR (physical association). coimmunoprecipitation, epithelial cell, prostate gland, PMID 24457600
- RNF2 (RING1B) physically associates with ZFR (physical association). anti bait coimmunoprecipitation, epithelial cell, prostate gland, PMID 24457600